One subsystem of OptFlux repository model iCM925, a genome-scale metabolic model of an organism that the file does not name: 1 reaction and 1 gene.

1. CBMK
   atp + co2 + nh4 => adp + cbp + 2 h  (cytoplasm)
   Genes: Cbei_1969

Subsystem: Arginine and proline metabolism /// Nitrogen metabolism /// Purine metabolism